TRAPPC4: pathway-derived functional interactions
Reactome functional interaction network. Organism: Homo sapiens.

- TRAPPC4 acts on [catalysis, same complex, shared input] RAB1A.
- TRAPPC4 acts on [catalysis] CHM, CHML, GDI1, GDI2.
- TRAPPC4 is acted on by [catalysis] CSNK1D.
- TRAPPC4 is functionally linked, without direction, to [same complex, shared input] AREG, CD59, CNIH1, CNIH2, CNIH3, COL7A1, CTSC, CTSZ, F5, F8, FOLR1, GOLGA2, GORASP1, GOSR2, GRIA1, LMAN1, MCFD2, SDC2, SEC13, SEC22B, SEC23A, SEC23IP, SEC24A, SEC24B, SEC24C, SEC24D, SEC31A, SERPINA1, STX5, TGFA, TMED10, TMED2, USO1.
- TRAPPC4 is functionally linked, without direction, to [same complex] TRAPPC1, TRAPPC10, TRAPPC11, TRAPPC12, TRAPPC13, TRAPPC2B, TRAPPC2L, TRAPPC3, TRAPPC5, TRAPPC6A, TRAPPC6B, TRAPPC8, TRAPPC9.